Butoxamine
organism not stated, Comparative Toxicogenomics Database, MeSH D002078

Interactions in context:
- Butoxamine binds to and results in decreased activity of ADRB2 protein (PMID 11821714, 15908513, 9055195)
